Organism: Brucella abortus biovar 1 (strain 9-941)

Sub-pathway: N-formimidoyl-L-glutamate from L-histidine
Step 1 of 3: Histidine ammonia-lyase, gene hutH (BruAb2_0303), UniProt Q579E8, EC 4.3.1.3
  L-histidine = trans-urocanate + NH4(+) [RHEA:21232]
  Location: Cytoplasm
  Evidence for the pathway: by sequence model
Step 2 of 3: Urocanate hydratase, gene hutU (BruAb2_0301), UniProt Q579F0, EC 4.2.1.49
  4-imidazolone-5-propanoate = trans-urocanate + H2O [RHEA:13101]
  Cofactors: NAD(+)
  Location: Cytoplasm
  Function: Catalyzes the conversion of urocanate to 4-imidazolone-5-propionate.
  Evidence for the pathway: by sequence model
Step 3 of 3: Imidazolonepropionase, gene hutI (BruAb2_0304), UniProt Q579E7, EC 3.5.2.7
  4-imidazolone-5-propanoate + H2O = N-formimidoyl-L-glutamate [RHEA:23660]
  Cofactors: Zn(2+), Fe(3+)
  Location: Cytoplasm
  Evidence for the pathway: by sequence model

Pathway: L-histidine degradation into L-glutamate (amino-acid degradation) in Brucella abortus biovar 1 (strain 9-941).
